Reaction catalysed:
- (1'S)-averantin + reduced [NADPH--hemoprotein reductase] + O2 = (1'S,5'R)-5'-hydroxyaverantin + oxidized [NADPH--hemoprotein reductase] + H2O
- (1'S)-averantin + reduced [NADPH--hemoprotein reductase] + O2 = (1'S,5'S)-5'-hydroxyaverantin + oxidized [NADPH--hemoprotein reductase] + H2O + H(+)
Rhea reactions: (1'S)-averantin + reduced [NADPH--hemoprotein reductase] + O2 = (1'S,5'S)-5'-hydroxyaverantin + oxidized [NADPH--hemoprotein reductase] + H2O + H(+) (RHEA:35571); (1'S)-averantin + reduced [NADPH--hemoprotein reductase] + O2 = (1'S,5'R)-5'-hydroxyaverantin + oxidized [NADPH--hemoprotein reductase] + H2O (RHEA:35575)
Cofactors recorded on its proteins: heme (2)
Pathways recorded on its proteins:
- Mycotoxin biosynthesis; aflatoxin biosynthesis (1)
- Mycotoxin biosynthesis (1)

Swiss-Prot proteins (2 in 2 organisms):
- Aspergillus parasiticus (strain ATCC 56775 / NRRL 5862 / SRRC 143 / SU-1): aflG (Q12732)
- Dothistroma septosporum (strain NZE10 / CBS 128990) (Red band needle blight fungus) (Mycosphaerella pini): avnA (M2YJD1)

This is EC 1.14.14.116, averantin hydroxylase.
Other names: AVN hydroxylase; CYP60A1
Class: Oxidoreductases (EC 1.-.-.-) > Acting on paired donors, with incorporation or reduction of molecular oxygen. The oxygen incorporated need not be derived from O2 (EC 1.14.-.-) > With reduced flavin or flavoprotein as one donor, and incorporation of one atom of oxygen (EC 1.14.14.-)
Comments:
- A cytochrome P450 (heme-thiolate) protein isolated from the saprophytic mold Aspergillus parasiticus.
- Involved in aflatoxin biosynthesis.
- Does not react with (1'R)-averantin.
- Formerly EC 1.14.13.174.
